One subsystem of Moore2023 - Gloeocapsopsis dulcis model  (BioModels MODEL2303050001), a genome-scale metabolic model of Gloeocapsopsis dulcis: 18 reactions.
The model assigns no subsystems; reactions are grouped by the KEGG pathway of their KEGG reaction, so a group may be only a fragment of its pathway.

1. phosphoenolpyruvate:D-arabinose-5-phosphate C-(1-carboxyvinyl)transferase (phosphate-hydrolysing, 2-carboxy-2-oxoethyl-forming), EC 2.5.1.55, 4.1.2.16
   H2O + Phosphoenolpyruvate + D-Arabinose5-phosphate => Phosphate + 3-Deoxy-D-manno-octulosonate8-phosphate  (cytosol)

2. 3-Deoxy-D-manno-octulosonate-8-phosphate 8-phosphohydrolase, EC 3.1.3.45
   H2O + 3-Deoxy-D-manno-octulosonate8-phosphate => Phosphate + KDO  (cytosol)

3. CTP:3-deoxy-D-manno-octulosonate cytidylyltransferase, EC 2.7.7.38
   CTP + KDO => PPi + H+ + CMP-KDO  (cytosol)

4. CMP-3-deoxy-D-manno-oct-2-ulosonate:lipid IVA 3-deoxy-D-manno-oct-2-ulosonate transferase, EC 2.4.99.12
   CMP-KDO + Lipid IV(A) => H+ + CMP + KDO-lipid IV(A)  (cytosol)

5. CMP-3-deoxy-D-manno-oct-2-ulosonate:(KDO)-lipid IVA 3-deoxy-D-manno-oct-2-ulosonate transferase, EC 2.4.99.13
   CMP-KDO + KDO-lipid IV(A) => CMP + kdo2-lipid iva + H+  (cytosol)

6. Endotoxin Synthesis (lauroyl transferase), EC 2.3.1.241, 2.3.1.-
   kdo2-lipid iva + Dodecanoyl-ACP => ACP + Lauroyl-KDO2-lipid IV(A)  (cytosol)

7. Endotoxin Synthesis (myristoyl transferase), EC 2.3.1.-
   Lauroyl-KDO2-lipid IV(A) + Myristoyl-ACP => ACP + kdo2-lipid a  (cytosol)

8. D-glycero-beta-D-manno-heptose-7-phosphate aldose-ketose-isomerase, EC 5.3.1.28
   Sedoheptulose7-phosphate => D-Glycero-D-manno-heptose7-phosphate  (cytosol)

9. ATP:D-glycero-beta-D-manno-heptose 7-phosphate 1-phosphotransferase, EC 2.7.1.167
   ATP + D-Glycero-D-manno-heptose7-phosphate => D-Glycero-D-manno-heptose1-7-bisphosphate + ADP + H+  (cytosol)

10. D-glycero-beta-D-manno-heptose 1,7-bisphosphate 7-phosphohydrolase, EC 3.1.3.82
   H2O + D-Glycero-D-manno-heptose1-7-bisphosphate => D-Glycero-D-manno-heptose1-phosphate + Phosphate  (cytosol)

11. ATP:D-glycero-beta-D-manno-heptose 1-phosphate adenylyltransferase, EC 2.7.7.70
   D-Glycero-D-manno-heptose1-phosphate + ATP => PPi + ADP-D-glycero-D-manno-heptose  (cytosol)

12. ADP-D-glycero-D-manno-heptose 6-epimerase, EC 5.1.3.20
   ADP-D-glycero-D-manno-heptose => ADP-L-glycero-D-manno-heptose  (cytosol)

13. (R)-3-Hydroxytetradecanoly-[acyl-carrier-protein]:UDP-N-acetyl-glucosamine 3-O-(3-hydroxytetradecanoyl)transferase, EC 2.3.1.129
   UDP-N-acetylglucosamine + H+ + HMA => UDP-3-O-(beta-hydroxymyristoyl)-N-acetylglucosamine + ACP  (cytosol)

14. UDP-3-O-[(3R)-3-hydroxymyristoyl]-N-acetylglucosamine amidohydrolase, EC 3.5.1.108
   H2O + UDP-3-O-(beta-hydroxymyristoyl)-N-acetylglucosamine <=> Acetate + UDP-3-O-(beta-hydroxymyristoyl)-D-glucosamine  (cytosol)

15. (3R)-3-hydroxymyristoyl-[acyl-carrier protein]:UDP-3-O-[(3R)-3-hydroxymyristoyl]-alpha-D-glucosamine N-acetyltransferase, EC 2.3.1.191
   UDP-3-O-(beta-hydroxymyristoyl)-D-glucosamine + HMA => UDP-2,3-bis(3-hydroxytetradecanoyl)glucosamine + ACP  (cytosol)

16. UDP-2,3-bis(3-hydroxytetradecanoyl)glucosamine:2,3-bis-(3-hydroxytetradecanoyl)-alpha-D-glucosaminyl-1-phosphate 2,3-bis(3-hydroxytetradecanoyl)-glucosaminyltransferase, EC 2.4.1.182
   UDP-2,3-bis(3-hydroxytetradecanoyl)glucosamine + Lipid X <=> UDP + Lipid A disaccharide  (cytosol)

17. ATP:2,3,2',3'-tetrakis(3-hydroxytetradecanoyl)-D-glucosaminyl-beta-D-1,6-glucosaminyl-alpha-phosphate 4-O'-phosphotransferase, EC 2.7.1.130
   Lipid A disaccharide + ATP => H+ + ADP + Lipid IV(A)  (cytosol)

18. UDP-2,3-bis[(3R)-3-hydroxymyristoyl]-alpha-D-glucosamine 2,3-bis[(3R)-3-hydroxymyristoyl]-beta-D-glucosaminyl 1-phosphate phosphohydrolase, EC 3.6.1.54
   H2O + UDP-2,3-bis(3-hydroxytetradecanoyl)glucosamine => UMP + 2 H+ + Lipid X  (cytosol)

Subsystem: Lipopolysaccharide biosynthesis